Antithrombin-III (SERPINC1, UniProt P01008)

Organism: Homo sapiens

Function
Most important serine protease inhibitor in plasma that regulates the blood coagulation cascade. AT-III inhibits thrombin as well as factors IXa, Xa and XIa. Its inhibitory activity is greatly enhanced in the presence of heparin